Text mining of the figure suggests these Homo sapiens genes: MTOR, ULK1, ATG7, ATG101, ATG13, BECN1, ATG12, ATG10, ATG16L1, ATG3, MIR372, MIR520B, MIR100, MIR630
Text mining of the figure suggests these Mus musculus genes: Mtor, Ulk1, Atg7, Atg101, Atg13, Becn1, Atg12, Atg10, Atg16l1, Atg3, Mir100

Caption: A schematic presentation of autophagy pathway and autophagomiRs. The induction of the pathway includes the inactivation of mTOR and the activation of ULK1 with the engulfment of the cargoes. Nucleation includes the activation of class III PI3K by ULK1, which is followed by the creation of the Beclin-1-PI3K complex. Afterward, the phagophore’s membrane is elongated and closed, forming the autophagosome, requiring two conjugations, which occur between LC3I-PE and ATG5-ATG12. Then follows the formation of the autophagolysosome, via the fusion of the autophagosome with the lysosome, and the (v) cargo degradation []. Some of the autophagomiRs that either suppress or induce autophagy pathway are demonstrated in the above scheme. This figure was created with BioRender.com (accessed on 9 October 2022) (Agreement number: AN24I5W81K). (LC3) microtubule-associated protein 1 light chain 3; (mTOR) mammalian target of rapamycin; (PE) lipid phosphatidylethanolamine; (UKL1) Unc-51-like kinase1 complex.
Paper: The Emerging Role of MicroRNAs and Autophagy Mechanism in Pancreatic Cancer Progression: Future Therapeutic Approaches. Evangelos Koustas, et al. Genes (Basel). 2022 Oct;13(10):1868. PMC9602304, F2
Pathway figure: Emerging Role of MicroRNAs and Autophagy Mechanism in Pancreatic Cancer Progression: Future Therapeutic Approaches
